Prx (MGI:MGI:108176)
Organism: Mus musculus
Type: Gene Ontology causal activity model

Annotated activities:
- Prx has protein binding [PMID 11430802]
Other statements:
- Prx (located in cytoplasm) [PMID 15282162]
- Prx (located in nucleus) [PMID 15282162]
- Prx (located in plasma membrane) [PMID 11430802]